2-[(15R)-hydroxy-(5Z,8Z,11Z,13E)-eicosatetraenoyl]-sn-glycero-3-phosphocholine + H2O = (15R)-hydroxy-(5Z,8Z,11Z,13E)-eicosatetraenoate + sn-glycerol 3-phosphocholine + H(+)
Rhea reaction RHEA:53696

Left side:
- 2-[(15R)-hydroxy-(5Z,8Z,11Z,13E)-eicosatetraenoyl]-sn-glycero-3-phosphocholine [2-[(15R)-hydroxy-(5Z,8Z,11Z,13E)-icosatetraenoyl]-sn-glycero-3-phosphocholine]: CHEBI:137583; formula C28H50NO8P, charge 0; SMILES CCCCC[C@@H](O)/C=C/C=C\C/C=C\C/C=C\CCCC(=O)O[C@H](CO)COP(=O)([O-])OCC[N+](C)(C)C
- H2O [water]: CHEBI:15377; formula H2O, charge 0; SMILES O
Right side:
- (15R)-hydroxy-(5Z,8Z,11Z,13E)-eicosatetraenoate [15(R)-HETE(1−)]: CHEBI:78837; formula C20H31O3, charge -1; SMILES CCCCC[C@@H](O)/C=C/C=C\C/C=C\C/C=C\CCCC(=O)[O-]
- sn-glycerol 3-phosphocholine [choline alfoscerate]: CHEBI:16870; formula C8H20NO6P, charge 0; SMILES C[N+](C)(C)CCOP(=O)([O-])OC[C@H](O)CO
- H(+) [hydron]: CHEBI:15378; formula H, charge 1; SMILES [H+]
Reaction SMILES (left to right): CCCCC[C@@H](O)/C=C/C=C\C/C=C\C/C=C\CCCC(=O)O[C@H](CO)COP(=O)([O-])OCC[N+](C)(C)C.[H]O[H]>>CCCCC[C@@H](O)/C=C/C=C\C/C=C\C/C=C\CCCC(=O)[O-].C[N+](C)(C)CCOP(=O)([O-])OC[C@H](O)CO.[H+]
Status: approved, chemically balanced.

Enzymes curated in Swiss-Prot (7 proteins, 7 organisms):
- Homo sapiens (Human): PLA2G4A, Cytosolic phospholipase A2 (P47712; physiological direction left-to-right; experimental; PMID:27642067)
- Bos taurus (Bovine): PLA2G4A, Cytosolic phospholipase A2 (A4IFJ5; physiological direction left-to-right; by similarity)
- Equus caballus (Horse): PLA2G4A, Cytosolic phospholipase A2 (O77793; physiological direction left-to-right; by similarity)
- Mus musculus (Mouse): Pla2g4a, Cytosolic phospholipase A2 (P47713; physiological direction left-to-right; by similarity)
- Oryctolagus cuniculus (Rabbit): PLA2G4A, Cytosolic phospholipase A2 (Q9TT38; physiological direction left-to-right; by similarity)
- Pongo abelii (Sumatran orangutan) (Pongo pygmaeus abelii): PLA2G4A, Cytosolic phospholipase A2 (Q5R8A5; physiological direction left-to-right; by similarity)
- Rattus norvegicus (Rat): Pla2g4a, Cytosolic phospholipase A2 (P50393; physiological direction left-to-right; by similarity)

Literature: PMID:27642067
